Histamine (DCF)
KEGG drug D08040
Also called: Histaminum (TN)

[Properties]
Formula: C5H9N3
Exact mass: 111.0796
Mol weight: 111.15

[Efficacy]
Diagnostic (gastric function)

[Targets]
HRH1
HRH2
HRH3
HRH4

[Pathways of the targets]
Calcium signaling pathway (hsa04020)
Neuroactive ligand-receptor interaction (hsa04080)

[Classification]
Target-based classification of drugs > G Protein-coupled receptors > Rhodopsin family > Histamine > HRH1
Target-based classification of drugs > G Protein-coupled receptors > Rhodopsin family > Histamine > HRH2
Target-based classification of drugs > G Protein-coupled receptors > Rhodopsin family > Histamine > HRH3
Target-based classification of drugs > G Protein-coupled receptors > Rhodopsin family > Histamine > HRH4

[Comment]
Same as: C00388

[Cross-references]
CAS: 51-45-6
PubChem: 96024733
PDB-CCD: HSM[PDBj]
LigandBox: D08040
NIKKAJI: J4.117C
